# PA2449 regulon

Organism: Pseudomonas aeruginosa PAO1
Source: Abasy Atlas

Activated targets (5):
- gcvP1 (PA2445), glycine dehydrogenase: strong evidence
- gcvH1 (PA2446), glycine cleavage system protein H: strong evidence
- glyA2 (PA2444), serine hydroxymethyltransferase: strong evidence
- gcvT2 (PA2442), glycine cleavage system protein T2: strong evidence
- sdaA (PA2443), L-serine dehydratase: strong evidence

Regulator gene: transcriptional regulator
